Reaction: diphosphate (MNXM11) + beta-heptaprene (MNXM745458) = all-trans-heptaprenyl diphosphate (MNXM731634)
Mass and charge balanced.
Compounds:
- diphosphate (MNXM11; chebi:33019), HO7P2, charge -3, SMILES [H]OP(=O)([O-])OP(=O)([O-])[O-]
- beta-heptaprene (MNXM745458; chebi:138228), C35H56, charge 0, SMILES C=CC(=C)CC/C=C(\C)CC/C=C(\C)CC/C=C(\C)CC/C=C(\C)CC/C=C(\C)CCC=C(C)C
- all-trans-heptaprenyl diphosphate (MNXM731634; chebi:58206), C35H57O7P2, charge -3, SMILES CC(C)=CCC/C(C)=C/CC/C(C)=C/CC/C(C)=C/CC/C(C)=C/CC/C(C)=C/CC/C(C)=C/COP(=O)([O-])OP(=O)([O-])[O-]

The same reaction in each source database:
- KEGG: all-trans-Heptaprenyl diphosphate <=> beta-Heptaprene + Diphosphate
- MetaCyc: all-trans-heptaprenyl diphosphate => beta-heptaprene + diphosphate
- Rhea: all-trans-heptaprenyl diphosphate = beta-heptaprene + diphosphate
- ModelSEED: all-trans-Heptaprenyl diphosphate = PPi + H+ + beta-heptaprene

Names: all-trans-heptaprenyl-diphosphate diphosphate-lyase (beta-heptaprene-forming); beta-geranylfarnesene synthase
EC numbers: 4.2.3.188 (beta-geranylfarnesene synthase)
Source identifiers: KEGG R11855, MetaCyc RXN-18980, Rhea 54508, ModelSEED rxn45553
MetaNetX MNXR170299
